UBE2R2-AS1 (Homo sapiens): relations recorded in Comparative Toxicogenomics Database

UBE2R2-AS1 is affected by Lactic Acid [PMID 30851411]; enniatin [PMID 36016515].